Relations of Homo sapiens PIK3CG in PhosphoSitePlus, through Pathway Commons

PIK3CG controls phosphorylation of SET [PMID 8131851, 21419339, 23374587, 23749302, 23926298, 27251275 and 1 more]; SRC [PMID 17192257, 20071362, 27169346].
PIK3CG has its phosphorylation controlled by PRKACA [PMID 21474070]; PRKCB [PMID 23824069].